Data on one enzyme class from the literature (BRENDA)
Reaction: (2E,6E)-farnesyl diphosphate = (+)-alpha-barbatene + diphosphate

Natural substrates and products:
- (2E,6E)-farnesyl diphosphate -> (+)-alpha-barbatene + diphosphate; Nicotiana benthamiana [Delatte 2018]
- farnesyl diphosphate -> alpha-barbatene + diphosphate (product: main products, 27.3% alpha-barbatene, 17.8% thujopsene, and 9.9% b-chamigrene, plus 13 minor products); Arabidopsis thaliana [Wu 2005]

Substrates and products:
- in vitro catalyses the reaction of geranyl diphosphate to myrcene + limonene + (Z)-beta-ocimene + (E)-beta-ocimene + terpinolene + alpha-terpineol. Formation of these compounds by the enzyme in vivo is rather unlikely, as the protein lacks a transit peptide and is therefore not expected to be present in plastids, where GPP is thought to be produced; Arabidopsis thaliana [Tholl 2005]
- no substrate: geranyl diphosphate, geranylgeranyl diphosphate; Arabidopsis thaliana [Wu 2005]
- (2E,6E)-farnesyl diphosphate -> (+)-alpha-barbatene + diphosphate (product: further products are: (+)-thujopsene + isobazzanene + (+)-beta-barbatene + E -beta-farnesene + beta-acoradiene + (+)-beta-chamigrene + alpha-zingiberene + alpha-cuprenene + alpha-chamigrene + ()-cuparene + ()-?-bisabolene + beta-sesquiphellandrene + delta-cuprenene); Arabidopsis thaliana [Tholl 2005]

Metals and ions:
- divalent cation required; Arabidopsis thaliana [Tholl 2005]

Inhibitors (-):
- EDTA (1 mM, complete loss of activity); Arabidopsis thaliana [Tholl 2005]

KM:
- 0.0012 mM for (2E,6E)-farnesyl diphosphate (pH not specified in the publication, temperature not specified in the publication); Arabidopsis thaliana [Tholl 2005]

Function:
- physiological function (the volatile blend from flowers of an T-DNA insertion line contains only group A sesquiterpenes, including (E)-beta-caryophyllene, in similar ratios as the wild type, but none of the group B sesquiterpene compounds); Arabidopsis thaliana [Tholl 2005]

Source tissue:
- flower (intrafloral nectaries, exclusive expression in flower); Arabidopsis thaliana [Tholl 2005]
- leaf; Nicotiana benthamiana [Delatte 2018]
- nectary; Arabidopsis thaliana [Tholl 2005]

Variants:
- full-length cDNA of At5g44630 expressed in Escherichia coli results in a protein that accepts farnesyl diphosphate as a substrate and converts it into over 15 different sesquiterpenes. The enzymatically formed compounds are identical to the floral group B sesquiterpenes and present in similar ratios as those found in the headspace of Arabidopsis thaliana flowers; Arabidopsis thaliana [Tholl 2005]

Subunits:
- x * 64908, calculated; Arabidopsis thaliana [Tholl 2005]

Molecular weight:
- 64908 Da (x * 64908, calculated); Arabidopsis thaliana [Tholl 2005]

pI:
- 5.2 (calculated); Arabidopsis thaliana [Tholl 2005]

Cloning:
- expression in Escherichia coli; Arabidopsis thaliana [Tholl 2005]
- expression in Petunia hybrida infiltrated with Agrobacterium tumefaciens harboring the enzyme gene; Arabidopsis thaliana [Wu 2005]

Application:
- analysis (method for the recovery of full-length cDNAs from predicted terpene synthase genes containing introns. The approach utilizes Agrobacterium-mediated transient expression coupled with a reverse transcription-polydeoxyribonucleotide chain reaction assay to facilitate expression cloning of processed transcripts. Subsequent expression of intronless cDNAs in a suitable prokaryotic host provides for direct functional testing of the encoded gene product); Arabidopsis thaliana [Wu 2005]

Enzyme: EC 4.2.3.69: (+)-alpha-barbatene synthase.
Class: Lyases > Carbon-oxygen lyases > Acting on phosphates
Synonyms: At5g44630
Protein:
- Nicotiana benthamiana [Delatte 2018]
- BS (Q4KSH9); Arabidopsis thaliana [Wu 2005, Tholl 2005]
Names used:
- At5g44630; Arabidopsis thaliana [Tholl 2005]
- TPS11; Nicotiana benthamiana [Delatte 2018]

References:
[Wu 2005] Wu, S.; Schoenbeck, M.A.; Greenhagen, B.T.; Takahashi, S.; Lee, S.; Coates, R.M.; Chappell, J. Surrogate splicing for functional analysis of sesquiterpene synthase genes (2005), Plant Physiol., 138, 1322-1333.
[Tholl 2005] Tholl, D.; Chen, F.; Petri, J.; Gershenzon, J.; Pichersky, E. Two sesquiterpene synthases are responsible for the complex mixture of sesquiterpenes emitted from Arabidopsis flowers (2005), Plant J., 42, 757-771.
[Delatte 2018] Delatte, T.L.; Scaiola, G.; Molenaar, J.; de Sousa Farias, K.; Alves Gomes Albertti, L.; Busscher, J.; Verstappen, F.; Carollo, C.; Bouwmeester, H.; Beekwilder, J. Engineering storage capacity for volatile sesquiterpenes in Nicotiana benthamiana leaves (2018), Plant Biotechnol. J., 16, 1997-2006 .